Set: FLAVIN_BIOSYNTHESIS_I_
Species: Arabidopsis thaliana
Database: PlantGSEA
Description: flavin biosynthesis I (bacteria and plants)
Collection: other

Genes (15):
AT1G56500 AT2G20690 AT2G38740 AT3G48420 AT4G11570 AT4G39970 COS1 FMN/FHY GCH GPP1 GS1 PHS1 PyrD RIBA2 RIBA3
